DTTP biosynthesis in Leuconostoc mesenteroides subsp. mesenteroides (strain ATCC 8293 / DSM 20343 / BCRC 11652 / CCM 1803 / JCM 6124 / NCDO 523 / NBRC 100496 / NCIMB 8023 / NCTC 12954 / NRRL B-1118 / 37Y)

Class: Pyrimidine metabolism

Member: Thymidylate synthase, gene thyA (LEUM_0458), UniProt Q03YZ8, EC 2.1.1.45
  dUMP + (6R)-5,10-methylene-5,6,7,8-tetrahydrofolate = 7,8-dihydrofolate + dTMP [RHEA:12104]
  Location: Cytoplasm
  Evidence for the pathway: by sequence model
